phenyl-N-tert-butylnitrone
organism not stated, Comparative Toxicogenomics Database, MeSH C029217

Phenyl-N-tert-butylnitrone results in decreased expression of:
- NOS2 (PMID 15631943)
